Data on one enzyme class from the literature (BRENDA)
Reaction and mechanism in Listeria monocytogenes: ATP + H2O + Cd2+[side 1] = ADP + phosphate + Cd2+[side 2] (ATP forms first a phosphoenzyme which transports the metal across the membrane) [Bal 2003]; ATP + H2O + Cd2+[side 1] = ADP + phosphate + Cd2+[side 2] (reaction cycle involves two Cd2+ ions) [Wu 2006b]; ATP + H2O + Cd2+[side 1] = ADP + phosphate + Cd2+[side 2] (metal binding environment comprises two conserved Cys residues of the metal binding motif and a Glu in loop 5. function of the N-terminus in the metal specificity of the enzyme) [Banci 2006]; ATP + H2O + Cd2+[side 1] = ADP + phosphate + Cd2+[side 2] (Cys14, Cys17 and Glu61 involved in metal binding) [Banci 2006]
Natural substrates and products in Listeria monocytogenes: ATP + H2O + Cd2+/in -> ADP + phosphate + Cd2+/out (active transport of Cd2+ out of the cell to maintain metal homeostasis) [Banci 2006]; ATP + H2O + Zn2+/in -> ADP + phosphate + Zn2+/out (active transport of Cd2+ out of the cell to maintain metal homeostasis) [Banci 2006]
Substrates and products in Listeria monocytogenes: ATP + H2O + Cd2+/in -> ADP + phosphate + Cd2+/out [Lebrun 1994, Bal 2003, Wu 2006a]
Metals and ions in Listeria monocytogenes: Cd2+ (enzyme can perform its cycle in the absence of Mg2+, using CdATP2- in the place of MgATP2-) [Wu 2006a]
Inhibitors (-) in Listeria monocytogenes: N-ethylmaleimide (inhibits the formation of the phosphoenzyme, effect can be supressed in presence of Cd2+) [Bal 2003]
KM in Listeria monocytogenes: the range of 0.1-10 microM of added CdCl2 corresponds to Cd2+ binding at the transport site of unphosphorylated enzyme which induces the reaction of the enzyme with ATP and impairs the reaction with phosphate. The 0.1-1 mM range of added CdCl2 corresponds to Cd2+ binding to the transport site accessible from the extracellular medium [Wu 2006a]
Localisation in Listeria monocytogenes: endoplasmic reticulum (recombinant enzyme in Saccharomyces cerevisiae) [Wu 2004]
Variants in Listeria monocytogenes: D398A (no enzymic activity) [Wu 2004]; C354A (transmembrane segment 6, participation in Cd2+ binding, inactive in transport of Cd2+, no ATPase activity) [Wu 2006b]; C356A (transmembrane segment 6, participation in Cd2+ binding, inactive in transport of Cd2+) [Wu 2006b]; D692A (transmembrane segment 8, participation in Cd2+ binding, inactive in transport of Cd2+, no ATPase activity) [Wu 2006b]; E164A (transmembrane segment 4, reduced ATPase activity) [Wu 2006b]; M149A (transmembrane segment 3, participation in Cd2+ binding, reduced ATPase activity) [Wu 2006b]; P355A (transmembrane segment 6, reduced ATPase activity) [Wu 2006b]
Subunits in Listeria monocytogenes: dimer (N-terminal binding-domain with bound metal ion) [Banci 2006]; monomer (N-terminal binding-domain without bound metal ion) [Banci 2006]
Crystal structure in Listeria monocytogenes: structural analysis of N-terminal enzyme domain, soluble monomeric protein of 71 amino acids, by NMR and X-ray absorption spectroscopy [Banci 2006]
Cloning in Listeria monocytogenes: expression in Sf9 cells of the native enzyme and a truncated peptide lacking the metal-binding domain [Bal 2003]; N-terminal binding-domain of 71 amino acids carrying a S71A mutation expressed in Escherichia coli M15 [Banci 2006]
Purification in Listeria monocytogenes: recombinant N-terminal binding-domain from Escherichia coli [Banci 2006]
Application in Listeria monocytogenes: biotechnology (expression of enzyme in Saccharomyces cerevisiae strikingly decreases Cd2+ tolerance of yeast cells. Yeast expressing the non-functional mutant D398A can grow on selective medium containing up to 0.1 mM Cd2+, while those expressing the intact enzyme cannot grow in presence of 0.001 mM Cd2+. Enzyme is localized in the endoplasmic reticulum, so hypersensitivity to Cd2+ is due to Cd2+ accumulation in the reticulum lumen. Zn2+ does not protect cells against Cd2+ poisoning) [Wu 2004]
Natural substrates and products in Saccharomyces cerevisiae: ATP + H2O + Cd2+/in -> ADP + phosphate + Cd2+/out (active transport of Cd2+ out of the cell to maintain metal homeostasis) [Adle 2007]; ATP + H2O + Cd2+/in -> ADP + phosphate + Cd2+/out (Pca1 plays a critical role in cadmium resistance by extruding intracellular cadmium. Yeast cells rapidly enhance expression of Pca1 by a post-transcriptional mechanism. In the absence of cadmium, Pca1 is targeted for degradation before reaching the plasmamembrane) [Adle 2008]; mechanism for substrate-mediated control of P1B-type ATPase expression, overview. Dependence of Pca1 degradation through the vacuolar/endosomal pathway [Adle 2008]
Substrates and products in Saccharomyces cerevisiae: ATP + H2O + Cd2+/in -> ADP + phosphate + Cd2+/out (the N-terminus of Pca1 contains a metal-responding degradation signal encompassing amino acids 250-350. Seven cysteine residues within the Pca1 regulatory domain are required for metal sensing) [Adle 2008]
Cofactors in Saccharomyces cerevisiae: ATP [Adle 2008]
Activators (+) in Saccharomyces cerevisiae: Ca2+ (the inducing effect of cadmium on Pca1 expression is independent of epitope or its location) [Adle 2008]
Localisation in Saccharomyces cerevisiae: membrane (G970R mutation affects correct trafficking of the protein) [Adle 2007]; plasma membrane (Pca1 contains a cytosolic cysteine-rich N-terminal extension of nearly 400 residue) [Adle 2008]
Variants in Saccharomyces cerevisiae: G970R (naturally occurring missense mutation presented in a number of yeast laboratory strains, loss of function, mutation is not found in wild type strains) [Adle 2007]; site-directed mutagenesis of conserved amino acids among P1B-type ATPases, including the CXXC motif (C421, C424), the CPX motif (C859), and the phosphorylation site (Asp-903), completely abolished cadmium resistance [Adle 2007]; C298A/C300A (site-directed mutation of the CXC motif abolishes copper resistance but not cadmium resistance) [Adle 2008]; C311A/C312A (site-directed mutation of the CC motif abolishes cadmium resistance yet retains the ability to confer copper resistance) [Adle 2008]; deletion of the N-terminal extension domain results in constitutive expression of Pca1 at the cell surface even in the absence of cadmium. Pca1 is not stabilized in a yeast strain defective in endocytosis, GFP-Pca1 does not accumulate in the vacuole of the DELTApep4 strain [Adle 2008]
Substrates and products in Oncorhynchus mykiss: ATP + H2O + Cd2+/out -> ADP + phosphate + Cd2+/in [Kwong 2012]
Metals and ions in Oncorhynchus mykiss: Cd2+ uptake is unaffected by Ca2+ [Kwong 2012]
Activators (+) in Oncorhynchus mykiss: HCO3- (cellular Cd2+ uptake increases in the presence of HCO3-) [Kwong 2012]
Inhibitors (-) in Oncorhynchus mykiss: Fe2+ (inhibits cellular Cd2+ uptake through a competitive interaction) [Kwong 2012]; pre-exposure to either 0.01 or 0.1 mM orthovanadate does not affect the cellular Cd2+ uptake rate. After 60 min efflux, approximately 40% and 20% of accumulated Cd2+ in the enterocytes is lost in the absence and presence of orthovanadate, respectively, when compared to 0 min. Pre-exposure to verapamil or lanthanum does not exhibit any effects on the cellular Cd2+ uptake rate [Kwong 2012]; Zn2+ (inhibits cellular Cd2+ uptake through a competitive interaction) [Kwong 2012]
IC50 in Oncorhynchus mykiss: 0.0098 mM for Zn2+ (pH and temperature not specified in the publication) [Kwong 2012]; 2.5 mM for Fe2+ (pH and temperature not specified in the publication) [Kwong 2012]
KM in Oncorhynchus mykiss: 0.00086 mM for Cd2+/out (pH and temperature not specified in the publication) [Kwong 2012]; 0.00169 mM for Cd2+/out (in the presence of 2.5 mM Fe2+, pH and temperature not specified in the publication) [Kwong 2012]; 0.00193 mM for Cd2+/out (in the presence of 0.01 mM Zn2+, pH and temperature not specified in the publication) [Kwong 2012]
Source tissue in Oncorhynchus mykiss: enterocyte [Kwong 2012]
Substrates and products in Bacillus subtilis: ATP + H2O + Cd2+/in -> ADP + phosphate + Cd2+/out [Tsai 1992, Gaballa 2003]
Inhibitors (-) in Bacillus subtilis: bafilomycin A [Tsai 1992]; FCCP [Tsai 1992]; N,N'-dicyclohexylcarbodiimide [Tsai 1992]; nigericin [Tsai 1992]
Subunits in Bacillus subtilis: x * 70000, SDS-PAGE [Tsai 1992]
Molecular weight in Bacillus subtilis: 70000 Da (x * 70000, SDS-PAGE) [Tsai 1992]
Cloning in Bacillus subtilis: expression of a mutant protein in Bacillus subtilis, the resulting strain shows higher sensitivity to Cd2+, Zn2+ and Co2+ than the wild type [Gaballa 2003]
Metals and ions in Cucumis sativus: Mg2+ (uptake of Cd2+ is Mg-ATP-dependent) [Migocka 2011]
Activators (+) in Cucumis sativus: dithiothreitol (170% increase of Cd2+ transport across plasma membranes at 5 mM. Cd transport across tonoplasts is stimulated up to 125% by 5 mM dithiothreitol) [Migocka 2011]; GSH (200% increase of Cd2+ transport across plasma membranes at 5 mM. Cd transport across tonoplasts is stimulated up to 160% by 5 mM GSH) [Migocka 2011]; L-cysteine (200% increase of Cd2+ transport across plasma membranes at 50 mM. Cd transport across tonoplasts is stimulated up to 120% by 50 mM L-cysteine) [Migocka 2011]
Inhibitors (-) in Cucumis sativus: bafilomycin [Migocka 2011]; nitrate [Migocka 2011]; orthovanadate (Cd2+ uptake by plasma membranes is almost completely reduced in the presence of 1 mM orthovanadate. The relevant process observed in the tonoplasts is strongly reduced by both, 0.1 mM (up to 40% in control and Cd-stressed plants) and 1 mM Na2VO4 (up to 25% and 20% in control plants and stressed plants, respectively)) [Migocka 2011]
Localisation in Cucumis sativus: plasma membrane [Migocka 2011]; tonoplast [Migocka 2011]
Source tissue in Cucumis sativus: root [Migocka 2011]
Substrates and products in Noccaea caerulescens: ATP + H2O + Cd2+/in -> ADP + phosphate + Cd2+/out (complementation experiments suggest that Pb2+, Zn2+, Co2+ and Ni2+ are not transported by the enzyme) [Bernard 2004]; ATP + H2O + Cd2+/in -> ADP + phosphate + Cd2+/out [Papoyan 2004]
Localisation in Noccaea caerulescens: plasma membrane [Papoyan 2004]
Source tissue in Noccaea caerulescens: root (by northern analysis) [Papoyan 2004]
Variants in Noccaea caerulescens: construction of a C-terminal fragment that contains heavy metal-binding domains [Papoyan 2004]
Cloning in Noccaea caerulescens: complementation studies by expression in Saccharomyces cerevisiae [Bernard 2004]; expression in Saccharomyces cerevisiae for a complementation screening [Papoyan 2004]
Substrates and products in Arabidopsis thaliana: ATP + H2O + Cd2+/in -> ADP + phosphate + Cd2+/out (complementation experiments suggest that Pb2+ and Zn2+ are not transported by the enzyme) [Gravot 2004]
Localisation in Arabidopsis thaliana: vacuole [Gravot 2004]
Source tissue in Arabidopsis thaliana: leaf [Gravot 2004]; found in all tissues, with highest levels in roots and cauline leaves [Gravot 2004]; root [Gravot 2004]
Variants in Arabidopsis thaliana: construction of a GFP-fussion protein [Gravot 2004]
Cloning in Arabidopsis thaliana: expression in Saccharomyces cerevisiae, expression in the Cd-sensitive yeast strain Y04069 complements the mutation [Gravot 2004]
Natural substrates and products in Sinorhizobium meliloti: ATP + H2O + Cd2+/in -> ADP + phosphate + Cd2+/out [Rossbach 2008]; cadmium and zinc lead to the upregulation of genes encoded on the pSymA or pSymB plasmids, expression of the efflux pumps SMc01095, i.e. mexF1, and SMb20345 is enhanced 41fold and 4fold, respectively, overview [Rossbach 2008]
Cofactors in Sinorhizobium meliloti: ATP [Rossbach 2008]
Variants in Sinorhizobium meliloti: construction of mutant strains containing mini-Tn5 transposons, analysis of mutation effects on protein expression levels in presence of high concentrations of cadmium or zinc [Rossbach 2008]
Function in Enterobacter sp.: physiological function (expression of Hmtp in Escherichia coli increases the tolerance to cadmium and zinc) [Chien 2013]
Subunits in Enterobacter sp.: x * 76000, SDS-PAGE [Chien 2013]
Molecular weight in Enterobacter sp.: 76000 Da (x * 76000, SDS-PAGE) [Chien 2013]
Cloning in Enterobacter sp.: expression in Escherichia coli [Chien 2013]
Natural substrates and products in Salmonella enterica: ATP + H2O + Cd2+/in -> ADP + phosphate + Cd2+/out (active transport of Cd2+ out of the cell to maintain metal homeostasis) [Perez 2006]; involved in Cd2+, Pb2+, and Zn2+ resistance, not involved in Hg2+ resistance [Perez 2006]
Substrates and products in Staphylococcus aureus: ATP + H2O + Cd2+/in -> ADP + phosphate + Cd2+/out [Silver 1993, Nucifora 1989, Rensing 1998]; ATP + H2O + Pb2+/in -> ADP + phosphate + Pb2+/out [Rensing 1998]; ATP + H2O + Zn2+/in -> ADP + phosphate + Zn2+/out [Rensing 1998]
Inhibitors (-) in Staphylococcus aureus: Pb(OAc)2 (inhibits transport of Pb(II)) [Rensing 1998]
Natural substrates and products in Geobacillus stearothermophilus: ATP + H2O + Cd2+/in -> ADP + phosphate + Cd2+/out (active transport of Cd2+ out of the cell to maintain metal homeostasis) [Perez 2006]; involved in Cd2+, Pb2+, and Zn2+ resistance [Perez 2006]
Cloning in Geobacillus stearothermophilus: expression of gene in Salmonella enterica serovar Typhimurium yields a cadmium hypersensitive phenotype, when a zntA-knockout mutant of Salmonella enterica (cadmium senitive) is used cadmium sensitivity is reverted [Perez 2006]
Source tissue in Oryza sativa Japonica Group: root [Cai 2019]
Cloning in Oryza sativa Japonica Group: generation of transgenic tobacco plants expressing the rice heavy metal P-type ATPase 3 gene (OsHMA3) in the roots under the control of a root-specific promoter from a tobacco root extensin-like protein-coding gene (NtREL1). Transgenic plants showed significantly reduced Cd accumulation in the shoots [Cai 2019]
Application in Oryza sativa Japonica Group: agriculture (OsHMA3 can be expressed in tobacco plants and may be useful for developing tobacco varieties with a reduced capacity to accumulate Cd in the shoots, potentially reducing the risk of Cd exposure for smoking people) [Cai 2019]
Natural substrates and products in Escherichia coli: ATP + H2O + Cd2+/in -> ADP + phosphate + Cd2+/out (active transport of Cd2+ out of the cell to maintain metal homeostasis) [Banci 2006]; ATP + H2O + Zn2+/in -> ADP + phosphate + Zn2+/out (active transport of Cd2+ out of the cell to maintain metal homeostasis) [Banci 2006]
Natural substrates and products in Saccharomyces cerevisiae BY4741: ATP + H2O + Cd2+/in -> ADP + phosphate + Cd2+/out (Pca1 plays a critical role in cadmium resistance by extruding intracellular cadmium. Yeast cells rapidly enhance expression of Pca1 by a post-transcriptional mechanism. In the absence of cadmium, Pca1 is targeted for degradation before reaching the plasmamembrane) [Adle 2008]; mechanism for substrate-mediated control of P1B-type ATPase expression, overview. Dependence of Pca1 degradation through the vacuolar/endosomal pathway [Adle 2008]
Substrates and products in Saccharomyces cerevisiae BY4741: ATP + H2O + Cd2+/in -> ADP + phosphate + Cd2+/out (the N-terminus of Pca1 contains a metal-responding degradation signal encompassing amino acids 250-350. Seven cysteine residues within the Pca1 regulatory domain are required for metal sensing) [Adle 2008]
Function in Mesorhizobium metallidurans: physiological function (a CadA-deleted strain fails to grow at high zinc concentrations (2 mM) and its growth is delayed at lower zinc concentrations. CadA is specifically induced in a dose-dependent manner by zinc and cadmium in in vitro conditions and into Anthyllis vulneraria nodules after Zn stress. Metal induction sensitivity is increased in the strain where CadA gene is deleted. Heterlogous expression in Escherichia coli confers resistance to Cd2+ to the clone) [Maynaud 2014]
Natural substrates and products in Geobacillus stearothermophilus LV: ATP + H2O + Cd2+/in -> ADP + phosphate + Cd2+/out (active transport of Cd2+ out of the cell to maintain metal homeostasis) [Perez 2006]; involved in Cd2+, Pb2+, and Zn2+ resistance [Perez 2006]
Substrates and products in Pseudomonas putida / Pseudomonas putida 6909: ATP + H2O + Cd2+/in -> ADP + phosphate + Cd2+/out [Lee 2001]
Substrates and products in Bacillus subtilis 168 / CU1065: ATP + H2O + Cd2+/in -> ADP + phosphate + Cd2+/out [Gaballa 2003]

Enzyme: EC 7.2.2.21: Cd2+-exporting ATPase.
Protein in Listeria monocytogenes: the plasmid pLm74 confers resistance to Cd2+, it does not confer zinc resistance [Lebrun 1994]; studied in [Bal 2003, Wu 2006a, Wu 2006b]; expression in Saccharomyces cerevisiae [Wu 2004]; cadA (Q60048) [Banci 2006]
Names used in Listeria monocytogenes: CadA [Bal 2003, Banci 2006]; NTKII (N-terminal binding-domain of 71 amino acids carrying a S71A mutation) [Banci 2006]
Protein in Saccharomyces cerevisiae: different laboratory (S288c, BY4741, DTY1, EG103, SKY9, and YPH98) and wild type strains (RM11-1a and Fleischmanns), PCA1 allele in all laboratory yeast strains examined carries a missense mutation in a conserved residue resulting in loss of function, wild-type PCA1 allele confers cadmium resistance by an Cd2+ efflux mechanism [Adle 2007]; BY4741 haploid strain [Adle 2008]
Names used in Saccharomyces cerevisiae: cadmium-transporting P1B-type ATPase [Adle 2007, Adle 2008]; PCA1 [Adle 2007]; Pca1,aP1B-type ATPase [Adle 2008]
Protein in Oncorhynchus mykiss: studied in [Kwong 2012]
Protein in Bacillus subtilis: harboring plasmid pGN114 containing the cadmium resistance determinant [Tsai 1992]; studied in [Gaballa 2003]
Names used in Bacillus subtilis: CadA [Gaballa 2003]
Protein in Cucumis sativus: studied in [Migocka 2011]
Protein in Noccaea caerulescens: hma4 (Q70LF4) (gene hma4; TcHMA4 gene) [Bernard 2004]; Q69AX6 (TcHMA4 gene) [Papoyan 2004]
Protein in Arabidopsis thaliana: HMA3 (P0CW78) (AtHMA3 gene) [Gravot 2004]
Protein in Sinorhizobium meliloti: strains 2011 and 1021 [Rossbach 2008]
Names used in Sinorhizobium meliloti: cation/proton antiporter proteins [Rossbach 2008]; the enzyme belongs to the RND family [Rossbach 2008]
Protein in Enterobacter sp.: M9NX10 (soil isolate) [Chien 2013]
Names used in Enterobacter sp.: heavy metal translocating P-type ATPase [Chien 2013]; Hmtp [Chien 2013]
Protein in Salmonella enterica: zntA (Q8ZLE5) (serovar Typhimurium, use of wild type and a cadmium senitive zntA-knockout mutant, expression of cadA gene from Geobacillus stearothermophilus LV in wild type yields a cadmium hypersensitive phenotype, when the zntA-knockout mutant is used cadmium sensitivity is reverted) [Perez 2006]
Names used in Salmonella enterica: ORF STM3576 gene product [Perez 2006]; ZntA [Perez 2006]; zntA gene product [Perez 2006]
Protein in Staphylococcus aureus: studied in [Silver 1993, Nucifora 1989, Rensing 1998]
Protein in Geobacillus stearothermophilus: cadA (Q93GJ9) [Perez 2006]
Names used in Geobacillus stearothermophilus: CadA [Perez 2006]
Protein in Oryza sativa Japonica Group: HMA3 (Q8H384) [Cai 2019]
Names used in Oryza sativa Japonica Group: OsHMA3 [Cai 2019]
Protein in Escherichia coli: studied in [Banci 2006]
Names used in Escherichia coli: ZntA [Banci 2006]
Protein in Saccharomyces cerevisiae BY4741: BY4741 haploid strain [Adle 2008]
Protein in Mesorhizobium metallidurans: cadA1 (I4IY19) [Maynaud 2014]
Names used in Mesorhizobium metallidurans: CadA1 [Maynaud 2014]; heavy metal-translocating P-type ATPase 1 [Maynaud 2014]
Protein in Geobacillus stearothermophilus LV: cadA (Q93GJ9) [Perez 2006]
Protein in Pseudomonas putida / Pseudomonas putida 6909: cadA (Q93TP6) (gene cadA; 06909 strain) [Lee 2001]
Protein in Bacillus subtilis 168 / CU1065: studied in [Gaballa 2003]
Protein in Enterobacter sp. CD01: M9NX10 (soil isolate) [Chien 2013]
Protein in Mesorhizobium metallidurans STM 2683T: cadA1 (I4IY19) [Maynaud 2014]

References:
[Silver 1993] Silver, S.; Nucifora, G.; Phung, L.T. Human Menkes X-chromosome disease and the staphylococcal cadmium-resistance ATPase: a remarkable similarity in protein sequences (1993), Mol. Microbiol., 10, 7-12.
[Lebrun 1994] Lebrun, M.; Audurier, A.; Cossart, P. Plasmid-borne cadmium resistance genes in Listeria monocytogenes are similar to cadA and cadC of Staphylococcus aureus and are induced by cadmium (1994), J. Bacteriol., 176, 3040-3048.
[Tsai 1992] Tsai, K.J.; Yoon, K.P.; Lynn, A.R. ATP-dependent cadmium transport by the cadA cadmium resistance determinat in everted membrane vesicles of Bacillus subtilis (1992), J. Bacteriol., 174, 116-121.
[Nucifora 1989] Nucifora, G.; Chu, L.; Misra, T.K.; Silver, S. Cadmium resistance from Staphylococcus aureus plasmid pI258 cadA gene results from a cadmium-efflux ATPase (1989), Proc. Natl. Acad. Sci. USA, 86, 3544-3548.
[Rensing 1998] Rensing, C.; Sun, Y.; Mitra, B.; Rosen, B.P. Pb(II)-translocating P-type ATPase (1998), J. Biol. Chem., 273, 32614-32617.
[Lee 2001] Lee, S.W.; Glickmann, E.; Cooksey, D.A. Chromosomal locus for cadmium resistance in Pseudomonas putida consisting of a cadmium-transporting ATPase and a MerR family response regulator (2001), Appl. Environ. Microbiol., 67, 1437-1444.
[Bal 2003] Bal, N.; Wu, C.C.; Catty, P.; Guillain, F.; Mintz, E. Cd2+ and the N-terminal metal-binding domain protect the putative membranous CPC motif of the Cd2+-ATPase of Listeria monocytogenes (2003), Biochem. J., 369, 681-685.
[Gaballa 2003] Gaballa, A.; Helmann, J.D. Bacillus subtilis CPx-type ATPases: Characterization of Cd, Zn, Co and Cu efflux systems (2003), BioMetals, 16, 497-505.
[Gravot 2004] Gravot, A.; Lieutaud, A.; Verret, F.; Auroy, P.; Vavasseur, A.; Richaud, P. AtHMA3, a plant P1B-ATPase, functions as a Cd/Pb transporter in yeast (2004), FEBS Lett., 561, 22-28.
[Bernard 2004] Bernard, C.; Roosens, N.; Czernic, P.; Lebrun, M.; Verbruggen, N. A novel CPx-ATPase from the cadmium hyperaccumulator Thlaspi caerulescens (2004), FEBS Lett., 569, 140-148.
[Papoyan 2004] Papoyan, A.; Kochian, L.V. Identification of Thlaspi caerulescens genes that may be involved in heavy metal hyperaccumulation and tolerance - characterization of a novel heavy metal transporting ATPase (2004), Plant Physiol., 136, 3814-3823.
[Wu 2004] Wu, C.C.; Bal, N.; Perard, J.; Lowe, J.; Boscheron, C.; Mintz, E.; Catty, P. A cloned prokaryotic Cd2+ P-type ATPase increases yeast sensitivity to Cd2+ (2004), Biochem. Biophys. Res. Commun., 324, 1034-1040.
[Wu 2006a] Wu, C.C.; Gardarin, A.; Catty, P.; Guillain, F.; Mintz, E. CadA, the Cd(2+)-ATPase from Listeria monocytogenes, can use Cd(2+) as co-substrate (2006), Biochimie, 88, 1687-1692.
[Wu 2006b] Wu, C.C.; Gardarin, A.; Martel, A.; Mintz, E.; Guillain, F.; Catty, P. The cadmium transport sites of CadA, the Cd(2+)-ATPase from Listeria monocytogenes (2006), J. Biol. Chem., 281, 29533-29541.
[Banci 2006] Banci, L.; Bertini, I.; Ciofi-Baffoni, S.; Su, X.C.; Miras, R.; Bal, N.; Mintz, E.; Catty, P.; Shokes, J.E.; Scott, R.A. Structural basis for metal binding specificity: the N-terminal cadmium binding domain of the P1-type ATPase CadA (2006), J. Mol. Biol., 356, 638-650.
[Perez 2006] Perez, J.M.; Pradenas, G.A.; Navarro, C.A.; Henriquez, D.R.; Pichuantes, S.E.; Vasquez, C.C. Geobacillus stearothermophilus LV cadA gene mediates resistance to cadmium, lead and zinc in zntA mutants of Salmonella enterica serovar Typhimurium (2006), Biol. Res., 39, 661-668.
[Adle 2007] Adle, D.J.; Sinani, D.; Kim, H.; Lee, J. A cadmium-transporting P1B-type ATPase in yeast Saccharomyces cerevisiae (2007), J. Biol. Chem., 282, 947-955.
[Rossbach 2008] Rossbach, S.; Mai, D.J.; Carter, E.L.; Sauviac, L.; Capela, D.; Bruand, C.; de Bruijn, F.J. Response of Sinorhizobium meliloti to elevated concentrations of cadmium and zinc (2008), Appl. Environ. Microbiol., 74, 4218-4221.
[Adle 2008] Adle, D.J.; Lee, J. Expressional control of a cadmium-transporting P1B-type ATPase by a metal sensing degradation signal (2008), J. Biol. Chem., 283, 31460-31468.
[Kwong 2012] Kwong, R.W.; Niyogi, S. Cadmium transport in isolated enterocytes of freshwater rainbow trout: interactions with zinc and iron, effects of complexation with cysteine, and an ATPase-coupled efflux (2012), Comp. Biochem. Physiol. C, 155, 238-246.
[Migocka 2011] Migocka, M.; Papierniak, A.; Kosatka, E.; Klobus, G. Comparative study of the active cadmium efflux systems operating at the plasma membrane and tonoplast of cucumber root cells (2011), J. Exp. Bot., 62, 4903-4916.
[Chien 2013] Chien, C.; Huang, C.; Lin, Y. Characterization of a heavy metal translocating P-type ATPase gene from an environmental heavy metal resistance Enterobacter sp. isolate (2013), Appl. Biochem. Biotechnol., 169, 1837-1846.
[Maynaud 2014] Maynaud, G.; Brunel, B.; Yashiro, E.; Mergeay, M.; Cleyet-Marel, J.C.; Le Quere, A. CadA of Mesorhizobium metallidurans isolated from a zinc-rich mining soil is a P(IB-2)-type ATPase involved in cadmium and zinc resistance (2014), Res. Microbiol., 165, 175-189 .
[Cai 2019] Cai, H.; Xie, P.; Zeng, W.; Zhai, Z.; Zhou, W.; Tang, Z. Root-specific expression of rice OsHMA3 reduces shoot cadmium accumulation in transgenic tobacco (2019), Mol. Breed., 39, 49.